OptFlux repository model iLB1027: Amino acid metabolism: Asparagine metabolism
Organism: an organism that the file does not name
2 reactions and 4 genes.
The model file names no subsystems; reactions are grouped by the subsystem or pathway that their identifiers have in BiGG, VMH, KEGG or MetaCyc, so a group may be only a fragment of its pathway.

1. Asparagine-oxo-acid transaminase
   Pyruvate + L-Asparagine <=> 2-Oxosuccinamate + L-Alanine  (chloroplast)
   Genes: (G_309454 or G_309690) or G_304116

2. Asparagine-oxo-acid transaminase
   L-Asparagine + Pyruvate <=> 2-Oxosuccinamate + L-Alanine  (mitochondrion)
   Genes: G_304116 or G_307371